Azpeitia2010 - Gene regulatory network to maintain the root  stem cell niche (RSCN_GRN_2010a) (SBML model, repository sybila/biodivine-boolean-models)


Species
- SCR: levels 0-1
- PLT: levels 0-1
- ARF: levels 0-1
- AUXIAA: levels 0-1
- AUXIN: levels 0-1
- SHR: levels 0-1
- JKD: levels 0-1
- MGP: levels 0-1
- WOX5: levels 0-1

Logical rules
- SCR: level 1 if SHR = 1 and SCR = 1; otherwise 0
   inputs: SCR (regulates), SHR (regulates)
- PLT: level 1 if ARF = 1; otherwise 0
   inputs: ARF (regulates)
- ARF: level 1 if AUXIAA = 0; otherwise 0
   inputs: AUXIAA (regulates)
- AUXIAA: level 1 if AUXIN = 0; otherwise 0
   inputs: AUXIN (regulates)
- AUXIN: level 1 if AUXIN = 1; otherwise 0
   inputs: AUXIN (regulates)
- SHR: level 1 if SHR = 1; otherwise 0
   inputs: SHR (regulates)
- JKD: level 1 if SHR = 1 and SCR = 1; otherwise 0
   inputs: SCR (regulates), SHR (regulates)
- MGP: level 1 if SHR = 1 and SCR = 1 and WOX5 = 0; otherwise 0
   inputs: SCR (regulates), SHR (regulates), WOX5 (regulates)
- WOX5: level 1 if ARF = 1 and SHR = 1 and SCR = 1 and (MGP = 0 or WOX5 = 1); otherwise 0
   inputs: SCR (regulates), ARF (regulates), SHR (regulates), MGP (regulates), WOX5 (regulates)